HAVCR2: innate immunity interactions
Curated in InnateDB. Organism: Homo sapiens.

- HAVCR2 interacts with CEACAM1 (physical association). anti bait coimmunoprecipitation, T cell, peripheral blood mononuclear cell, PMID 25363763
- HAVCR2 interacts with Lgals9 (physical association). coimmunoprecipitation, PMID 16286920
- LGALS9 interacts with HAVCR2 (physical association). coimmunoprecipitation, macrophage, T-lymphoma cell line, PMID 23967307